Flavonoid biosynthesis in Daucus carota (Wild carrot)

Class: Secondary metabolite biosynthesis

Member: Chalcone synthase 1, gene CHS1, UniProt Q9ZS41, EC 2.3.1.74
  (E)-4-coumaroyl-CoA + 3 malonyl-CoA + 3 H(+) = 2',4,4',6'-tetrahydroxychalcone + 3 CO2 + 4 CoA [RHEA:11128]
  Function: The primary product of this enzyme is 4,2',4',6'-tetrahydroxychalcone (also termed naringenin-chalcone or chalcone) which can under specific conditions spontaneously isomerize into naringenin.
Member: Chalcone synthase 2, gene CHS2, UniProt Q9ZS40, EC 2.3.1.74
  (E)-4-coumaroyl-CoA + 3 malonyl-CoA + 3 H(+) = 2',4,4',6'-tetrahydroxychalcone + 3 CO2 + 4 CoA [RHEA:11128]
Member: Chalcone synthase 9, gene CHS9, UniProt Q9SB26, EC 2.3.1.74
  (E)-4-coumaroyl-CoA + 3 malonyl-CoA + 3 H(+) = 2',4,4',6'-tetrahydroxychalcone + 3 CO2 + 4 CoA [RHEA:11128]
  Function: The primary product of this enzyme is 4,2',4',6'-tetrahydroxychalcone (also termed naringenin-chalcone or chalcone) which can under specific conditions spontaneously isomerize into naringenin.
